Reaction: bergapten (MNXM4481) = 8-hydroxybergapten (MNXM489598)
Not balanced or not checked.
Compounds:
- bergapten (MNXM4481; chebi:18293), C12H8O4, charge 0, SMILES COC1=C2C=COC2=CC2=C1C=CC(=O)O2
- 8-hydroxybergapten (MNXM489598; seedM:cpd28801)

The same reaction in each source database:
- ModelSEED: Bergapten = 8-hydroxybergapten

Names: RXN-9331.c

Source identifiers: ModelSEED rxn28484
MetaNetX MNXR178345
